ModelSEED biochemistry: reactions without an EC number (Secondary Database) (part 6 of 15)

2686 reactions.

rxn10619 | fumarate reductase | Fumarate + Menaquinol6 => Succinate + Menaquinone6 | BiGG FRD5; also called fumaratereductase
rxn10620 | hydroxymethylpyrimidine kinase (GTP) | GTP + Toxopyrimidine <=> GDP + H+ + 4-Amino-5-phosphomethyl-2-methylpyrimidine | dG'0 0.4 +/- 0.7 kcal/mol (eQuilibrator); BiGG HMPK4
rxn10621 | sirohydrochlorin dehydrogenase (NAD) | NAD + Precorrin 2 <=> NADH + 2 H+ + sirohydrochlorin 2
rxn10622 | hydroxymethylpyrimidine kinase (UTP) | UTP + Toxopyrimidine <=> UDP + H+ + 4-Amino-5-phosphomethyl-2-methylpyrimidine | dG'0 -1.5 +/- 0.6 kcal/mol (eQuilibrator); BiGG HMPK3
rxn10623 | sirohydrochlorin ferrochetalase | Fe+2 + sirohydrochlorin 2 <=> 2 H+ + Siroheme | BiGG SHCHF2
rxn10624 | phosphopantothenate-cysteine ligase | ATP + L-Cysteine + Phosphopantetheine => PPi + AMP + (R)-4'-Phosphopantothenoyl-L-cysteine | also called (R)-4'-Phosphopantothenate:L-cysteine ligase; not balanced as written (MI:C:-2/H:-7/N:-1/O:1/S:-1|CI:-2)
rxn10625 | hydroxymethylpyrimidine kinase (CTP) | CTP + Toxopyrimidine <=> H+ + CDP + 4-Amino-5-phosphomethyl-2-methylpyrimidine | BiGG HMPK2
rxn10626 | 2-succinyl-6-hydroxy-2,4-cyclohexadiene-1-carboxylate synthase | 4-Oxobutanoate + Isochorismate => Pyruvate + SHCHC | BiGG SHCHCS
rxn10628 | 1-hexadecanoyl-sn-glycerol-3-phosphate-O-acyltransferase | 1-Acyl-sn-glycerol 3-phosphate (branched C19:0) + 10methyl stearyoyl-ACP <=> ACP + 1,2-sn-glycerol 3-phosphate | BiGG AGPAT190; also called 1-hexadecanoyl-sn-glycerol 3-phosphate O-acyltransferase; not balanced as written (MI:C:-3/H:-5|CI:-1)
rxn10629 | Mycolic Acid Cyclopropanation | S-Adenosyl-L-methionine + cyclopropanated methoxy-meroacid ACP (1 cyclopropane ring) <=> S-Adenosyl-homocysteine + H+ + cyclopropanated methoxy-meroacid ACP (2 cyclopropane rings)
rxn10630 | mycolic acid synthase (C56) | 30 NADPH + 26 H+ + 15 Malonyl-acyl-carrierprotein- + hexacosanoate <=> 16 H2O + 30 NADP + 15 CO2 + 14 ACP + methoxy meroacid ACP | not balanced as written (CI:6)
rxn10631 | Mycolic Acid Cyclopropanation | S-Adenosyl-L-methionine + alpha meroacid ACP <=> S-Adenosyl-homocysteine + H+ + cyclopropanated alpha meroacid ACP (1 cyclopropane ring) | not balanced as written (MI:O:-1)
rxn10632 | Mycolic Acid Methyl Hydroxyl Addition | H2O + S-Adenosyl-L-methionine + keto meroacid ACP <=> S-Adenosyl-homocysteine + H+ + methyl hydroxy keto meroacid ACP (1 cyclopropane ring) | not balanced as written (MI:H:-1/R:1)
rxn10633 | phospholipase-C | H2O + 1-Phosphatidyl-myo-inositol <=> H+ + Inositol 1-phosphate + 1,2-Diacyl-sn-glycerol dihexadecanoyl | BiGG PLCD; also called phospholipase C; not balanced as written (MI:C:30/H:62/R:-2)
rxn10634 | Fatty-Acid-Ligase-AMP--mycolic-acid | AMP + 2 H+ + cyclopropanated methyl hydroxy keto meroacid ACP (1 cyclopropane ring) <=> ACP + cyclopropanated methyl hydroxy keto meroacid AMP (1 cyclopropane ring) | BiGG FAMPL5; also called Fatty Acid Ligase AMP (mycolic acid); not balanced as written (CI:-2)
rxn10635 | mycolic-acid-conglomeration-flux | methoxy mycolate (2 cyclopropanated rings) <=> mycolate compounds (all) | BiGG MYCFLUX2; also called mycolic acid conglomeration flux; not balanced as written (MI:C:-83/H:-163/M:1/O:-3/R:1/Y:1)
rxn10636 | mycolic acid synthase (C58) | 30 NADPH + 47 H+ + 16 Malonyl-acyl-carrierprotein- + hexacosanoate <=> 17 H2O + 30 NADP + 16 CO2 + 15 ACP + keto meroacid ACP | not balanced as written (MI:H:-16/R:-1|CI:-15)
rxn10637 | Mycolic-Acid-Condensation | 2 H2O + carboxy hexacosanoyl-CoA + cyclopropanated keto-meroacid AMP (2 cyclopropane rings) <=> CoA + CO2 + AMP + 2 H+ + keto mycolate (2 cyclopropanated rings) | BiGG MYCON3; also called Mycolic Acid Condensation; not balanced as written (MI:O:-1)
rxn10638 | Hexanoic Acid CoA Ligase | CoA + 2 H+ + hexacosanoate <=> H2O + Hexacosanoyl-CoA | BiGG ACChex
rxn10639 | Acyl-CoA-Carboxylase | CO2 + Hexacosanoyl-CoA <=> H2O + carboxy hexacosanoyl-CoA | BiGG ACCC; also called Acyl-CoA Carboxylase; not balanced as written (MI:H:1/O:1|CI:-1)
rxn10640 | Mycolic Acid Cyclopropanation | S-Adenosyl-L-methionine + keto meroacid ACP <=> S-Adenosyl-homocysteine + H+ + cyclopropanated keto-meroacid ACP (1 cyclopropane ring) | not balanced as written (MI:H:-1/R:1)
rxn10641 | Mycolic Acid Cyclopropanation | S-Adenosyl-L-methionine + cyclopropanated alpha meroacid ACP (1 cyclopropane ring) <=> S-Adenosyl-homocysteine + H+ + cyclopropanated alpha meroacid ACP (2 cyclopropane rings)
rxn10642 | mycolic-acid-conglomeration-flux | keto mycolate (2 cyclopropanated rings) <=> mycolate compounds (all) | BiGG MYCFLUX3; also called mycolic acid conglomeration flux; not balanced as written (MI:C:-85/H:-167/M:1/O:-3/R:1/Y:1)
rxn10643 | Fatty acid oxidation (octadecenoate) | 8 H2O + ATP + 8 NAD + 9 CoA + 7 FAD + octadecenoate <=> 8 NADH + PPi + AMP + 9 Acetyl-CoA + 8 H+ + 7 FADH2 | BiGG FAO10
rxn10644 | Fatty-Acid-Ligase-AMP--mycolic-acid | AMP + 2 H+ + cyclopropanated methyl hydroxy methoxy meroacid ACP (1 cyclopropane ring) <=> ACP + cyclopropanated methyl hydroxy methoxy meroacid AMP (1 cyclopropane ring) | BiGG FAMPL4; also called Fatty Acid Ligase AMP (mycolic acid); not balanced as written (CI:-2)
rxn10645 | glycerol-3-phosphate acyltransferase (C19:0) | 2 H+ + Glycerol-3-phosphate + 10methyl stearyoyl-ACP <=> ACP + 1-Acyl-sn-glycerol 3-phosphate (branched C19:0) | BiGG G3PAT190; not balanced as written (CI:-2)
rxn10646 | Mycolic-Acid-Condensation | 2 H2O + carboxy hexacosanoyl-CoA + cyclopropanated methoxy-meroacid AMP (2 cyclopropane rings) <=> CoA + CO2 + AMP + 2 H+ + methoxy mycolate (2 cyclopropanated rings) | BiGG MYCON2; also called Mycolic Acid Condensation; not balanced as written (MI:O:-1)
rxn10647 | fatty acid synthase (n-C20:0) | 2 NADPH + 3 H+ + Malonyl-CoA + ocdca => H2O + 2 NADP + CoA + CO2 + Arachidic acid | BiGG FAS200
rxn10648 | mycolic-acid-conglomeration-flux | methoxy mycolate (1 cyclopropanated ring) <=> mycolate compounds (all) | BiGG MYCFLUX4; also called mycolic acid conglomeration flux; not balanced as written (MI:C:-83/H:-165/M:1/O:-4/R:1/Y:1)
rxn10649 | Mycolic Acid Methyl Hydroxyl Addition | H2O + S-Adenosyl-L-methionine + methoxy meroacid ACP <=> S-Adenosyl-homocysteine + H+ + methyl hydroxy methoxy meroacid ACP
rxn10650 | Mycolic-Acid-Condensation | 2 H2O + carboxy hexacosanoyl-CoA + cyclopropanated methyl hydroxy keto meroacid AMP (1 cyclopropane ring) <=> CoA + CO2 + AMP + 2 H+ + keto mycolate (1 cyclopropanated rings) | BiGG MYCON5; also called Mycolic Acid Condensation; not balanced as written (MI:H:-1/O:-1)
rxn10651 | Fatty-Acid-Ligase-AMP--mycolic-acid | AMP + 2 H+ + cyclopropanated keto-meroacid ACP (2 cyclopropane rings) <=> ACP + cyclopropanated keto-meroacid AMP (2 cyclopropane rings) | BiGG FAMPL3; also called Fatty Acid Ligase AMP (mycolic acid); not balanced as written (CI:-2)
rxn10652 | mycolic-acid-conglomeration-flux | keto mycolate (1 cyclopropanated rings) <=> mycolate compounds (all) | BiGG MYCFLUX5; also called mycolic acid conglomeration flux; not balanced as written (MI:C:-85/H:-168/M:1/O:-4/R:1/Y:1)
rxn10653 | transacylase | ACP + phenol palmitic coenzyme A <=> CoA + 2 H+ + phenol palmitic acid ACP | BiGG PHDCATA; not balanced as written (CI:2)
rxn10654 | Fatty-Acid-Ligase-AMP--mycolic-acid | AMP + H+ + cyclopropanated alpha meroacid ACP (2 cyclopropane rings) <=> ACP + cyclopropanated alpha meroacid AMP (2 cyclopropane rings) | BiGG FAMPL1; also called Fatty Acid Ligase AMP (mycolic acid); not balanced as written (MI:H:1/O:1|CI:-1)
rxn10655 | Mycolic Acid Cyclopropanation | S-Adenosyl-L-methionine + methyl hydroxy methoxy meroacid ACP <=> S-Adenosyl-homocysteine + H+ + cyclopropanated methyl hydroxy methoxy meroacid ACP (1 cyclopropane ring)
rxn10656 | mycolic acid synthase (C50) | 24 NADPH + 20 H+ + 12 Malonyl-acyl-carrierprotein- + hexacosanoate <=> 13 H2O + 24 NADP + 12 CO2 + 11 ACP + alpha meroacid ACP | not balanced as written (CI:6)
rxn10657 | Mycolic-Acid-Condensation | 2 H2O + carboxy hexacosanoyl-CoA + cyclopropanated methyl hydroxy methoxy meroacid AMP (1 cyclopropane ring) <=> CoA + CO2 + AMP + 2 H+ + methoxy mycolate (1 cyclopropanated ring) | BiGG MYCON4; also called Mycolic Acid Condensation; not balanced as written (MI:O:-1)
rxn10658 | acyl-[acyl-carrier-protein] synthetase  (tuberculostearic acid) | ATP + ACP + 10-methylstearic acid <=> PPi + AMP + H+ + 10methyl stearyoyl-ACP | BiGG AACPS10; also called acyl-[acyl-carrier-protein] synthetase (tuberculostearic acid); not balanced as written (CI:2)
rxn10659 | mycolic-acid-conglomeration-flux | mycolate (2 cyclopropanated rings) <=> mycolate compounds (all) | BiGG MYCFLUX1; also called mycolic acid conglomeration flux; not balanced as written (MI:C:-77/H:-151/M:1/O:-3/R:1/Y:1)
rxn10660 | Mycolic Acid Cyclopropanation | S-Adenosyl-L-methionine + methyl hydroxy keto meroacid ACP (1 cyclopropane ring) <=> S-Adenosyl-homocysteine + H+ + cyclopropanated methyl hydroxy keto meroacid ACP (1 cyclopropane ring)
rxn10661 | Fatty-Acid-Ligase-AMP--mycolic-acid | AMP + 2 H+ + cyclopropanated methoxy-meroacid ACP (2 cyclopropane rings) <=> ACP + cyclopropanated methoxy-meroacid AMP (2 cyclopropane rings) | BiGG FAMPL2; also called Fatty Acid Ligase AMP (mycolic acid); not balanced as written (CI:-2)
rxn10662 | Mycolic Acid Cyclopropanation | S-Adenosyl-L-methionine + methoxy meroacid ACP <=> S-Adenosyl-homocysteine + H+ + cyclopropanated methoxy-meroacid ACP (1 cyclopropane ring)
rxn10663 | Fatty acid oxidation (n-C16:1) | 7 H2O + ATP + 7 NAD + 8 CoA + 6 FAD + hexadecenoate <=> 7 NADH + PPi + AMP + 8 Acetyl-CoA + 7 H+ + 6 FADH2 | BiGG FAO11
rxn10664 | tetra-arabinofuranoside synthesis | D-Arabinose + 3 decaprenylphosphoryl-beta-D-arabinofuranose <=> 3 (E,E,E,E,E,E,E,Z,Z) decaprenyl phosphate + tetra-arabinofuranoside | BiGG TAS
rxn10665 | fatty acid synthase (n-C16:1) | 3 NADPH + O2 + 4 H+ + Malonyl-CoA + Myristic acid <=> 3 H2O + 3 NADP + CoA + CO2 + hexadecenoate | BiGG FAS161
rxn10666 | hexa-arabinofuranoside synthesis | D-Arabinose + 5 decaprenylphosphoryl-beta-D-arabinofuranose <=> 5 (E,E,E,E,E,E,E,Z,Z) decaprenyl phosphate + hexa arabinofuranoside | BiGG HAS
rxn10667 | fatty acid synthase (n-C18:1) | 3 NADPH + O2 + 4 H+ + Malonyl-CoA + Palmitate <=> 3 H2O + 3 NADP + CoA + CO2 + octadecenoate | BiGG FAS181
rxn10668 | Mycolic Acid Cyclopropanation | S-Adenosyl-L-methionine + cyclopropanated keto-meroacid ACP (1 cyclopropane ring) <=> S-Adenosyl-homocysteine + H+ + cyclopropanated keto-meroacid ACP (2 cyclopropane rings)
rxn10669 | Mycolic-Acid-Condensation | 2 H2O + carboxy hexacosanoyl-CoA + cyclopropanated alpha meroacid AMP (2 cyclopropane rings) <=> CoA + CO2 + AMP + 2 H+ + mycolate (2 cyclopropanated rings) | BiGG MYCON1; also called Mycolic Acid Condensation; not balanced as written (MI:O:-1)
rxn10670 | 1-hexadecanoyl-sn-glycerol-3-phosphate-O-acyltransferase | H+ + 1-hexadecanoyl-sn-glycerol 3-phosphate + 10methyl stearyoyl-ACP <=> ACP + 1,2-sn-glycerol 3-phosphate | BiGG AGPAT160190; also called 1-hexadecanoyl-sn-glycerol 3-phosphate O-acyltransferase; not balanced as written (CI:-2)
rxn10671 | trehalose sulfotransferase | 3-phosphoadenylylsulfate + TRHL <=> Adenosine 3-5-bisphosphate + H+ + trehalose 2 sulfate | BiGG TRESULT
rxn10672 | CDP diacylglycerol inositon 3-phosphatidyltransferase | L-Inositol + cdp diacylglycerol (C16:0, C19:0) <=> CMP + H+ + phosphatidyl 1D myo inositol (C16:0, C19:0) | BiGG CDPPT160190
rxn10673 | tetra-mycolyl-hexaarabinose-synthesis | TRHL + trehalose dimycolate (alpha mycolate+methoxymycolate) + trehalose dimycolate (alpha mycolate+ketomycolate) <=> 2 H2O + tetramycolyl hexaarabinoside (tdm3+tdm4+tre) (Mtb) | BiGG TMHAS6; also called trehalose dimycolate synthesis; not balanced as written (MI:C:2/O:-1)
rxn10674 | tetra-acyl trehalose synthesis | 4 H+ + Palmitate + TRHL + hepta-methyl triacontanoic acid (C30:0, plus 7 methyl branches) + 2 octa-methyl tetracontatricosanoic acid (C34:0, 8 methyl-branched carbons) <=> 4 H2O + tetra-acyl trehalose | BiGG TATS
rxn10675 | CDP-diacylglycerol-synthetase--C190--C190 | CTP + H+ + 1,2-sn-glycerol 3-phosphate <=> PPi + cdp diacylglycerol (C19:0, C19:0) | BiGG DASYN190190; also called CDP-diacylglycerol synthetase (C19:0, C19:0); not balanced as written (MI:C:3/H:5|CI:-1)
rxn10676 | phosphatidylglycerol phosphate phosphatase (C16:0, C19:0) | H2O + Phosphatidylglycerophosphate (hexadecanoyl, tuberculostearoyl, C16:0, C19:0) <=> Phosphate + H+ + Phosphatidylglycerol (hexadecanoyl, methylstearoyl) | BiGG PGPP160190
rxn10677 | Glycolipid 16-alpha-D-mannosyltransferase | acyl phosphatidylinositol mannoside di-mannose (tuberculosis) + (E,E,E,E,E,E,E,Z,Z) decaprenyl mannose phosphate <=> acyl phosphatidylinositol mannoside tri-mannose (tuberculosis) + (E,E,E,E,E,E,E,Z,Z) decaprenyl phosphate | BiGG G16MTM4
rxn10678 | cardiolipin synthase (C16:0, C19:0) tuberculosis | 2 Phosphatidylglycerol (hexadecanoyl, methylstearoyl) <=> Glycerol + cardiolipin (dihexadecanoyl, dimethylstearoyl) | BiGG CLPNS160190
rxn10679 | CDP-diacylglycerol-synthetase--C160--C190 | CTP + 1,2-sn-glycerol 3-phosphate <=> PPi + cdp diacylglycerol (C16:0, C19:0) | BiGG DASYN160190; also called CDP-diacylglycerol synthetase (C16:0, C19:0)
rxn10680 | tri-acyl-trehalose-sulfonation | TRHL + 2 ocdca + tri-methyl lignoceric acid <=> 3 H2O + tri-acyl trehalose | BiGG TRIATS; also called tri-acyl trehalose sulfonation; not balanced as written (MI:C:-1/H:1|CI:3)
rxn10681 | decaprenylphosphoryl arabinose phosphate dephosphatase | H2O + decaprenylphosphoryl-beta-D-5-phosphoarabinofuranose <=> Phosphate + H+ + decaprenylphosphoryl-beta-D-arabinofuranose | BiGG DCPDPP2
rxn10682 | fatty acid synthase - tuberculostearic acid | 10 NADPH + 15 H+ + 4 Malonyl-CoA + D-methylmalonyl-CoA + octanoate <=> 5 H2O + 10 NADP + 5 CoA + 5 CO2 + 10-methylstearic acid | BiGG FASm180
rxn10683 | fatty acid synthase - methyl octadecanoic acid | 2 NADPH + 3 H+ + Palmitate + D-methylmalonyl-CoA <=> H2O + 2 NADP + CoA + CO2 + methyl octadecanoate | BiGG FASm1601
rxn10684 | Glycolipid 16-alpha-D-mannosyltransferase | GDP-mannose + phosphatidylinositol mannoside tetra-mannose (tuberculosis) <=> GDP + H+ + phosphatidylinositol mannoside penta-mannose (tuberculosis) | BiGG G16MTM9
rxn10685 | tetra-mycolyl-hexaarabinose-synthesis | TRHL + trehalose dimycolate (alpha mycolate+methoxymycolate) + trehalose dimycolate (alpha mycolate+ketomycolate) <=> 2 H2O + 2 H+ + tetramycolyl hexaarabinoside (tdm2+tdm3+tre) (Mtb) | BiGG TMHAS4; also called trehalose dimycolate synthesis; not balanced as written (CI:2)
rxn10686 | gdp mannosyl phosphate transferase | 3 GDP-mannose + hexa arabinofuranoside <=> 3 GDP + 3 H+ + mannose capped hexa arabinofuranoside | BiGG GMT2
rxn10687 | galactofuranose transferse (M tb) | H2O + 30 UDP-D-galacto-1,4-furanose + rhamanosyl-N-acetylglucosamyl-undecaprenyl diphosphate <=> 30 UDP + 30 H+ + galactofuranosyl(30)-rhamanosyl-N-acetylglucosamyl-undecaprenyl diphosphate (M tb) | BiGG GALFT
rxn10688 | fatty-acid--CoA ligase (phthiocerol precursor) | ATP + CoA + H+ + phthiocerol precursor <=> PPi + AMP + phthiocerol precursor bound coenzyme A | BiGG FACOALPREPH
rxn10689 | fatty acid synthase - methyl-arachidic acid | 2 NADPH + 3 H+ + D-methylmalonyl-CoA + ocdca <=> H2O + 2 NADP + CoA + CO2 + methyl arachidic acid | BiGG FASm2002
rxn10690 | arabinofuranosyl transferase (M tb) | decaprenylphosphoryl-beta-D-arabinofuranose + galactofuranosyl(30)-rhamanosyl-N-acetylglucosamyl-undecaprenyl diphosphate (M tb) <=> arabinofuranose-galactofuranosyl(30)-rhamanosyl-N-acetylglucosamyl-undecaprenyl diphosphate (M tb) + (E,E,E,E,E,E,E,Z,Z) decaprenyl phosphate | BiGG AFTA
rxn10691 | phenolphthiocerol synthesis | NADPH + S-Adenosyl-L-methionine + phenolic phthiodiolone <=> NADP + S-Adenosyl-homocysteine + phenolphtiocerol | BiGG PHTHS2
rxn10692 | fatty-acyl-ACP hydrolase | H2O + phenolic phthiocerol precursor bound ACP <=> ACP + phenolic phthiocerol precursor | BiGG PREPPACPH; not balanced as written (CI:-2)
rxn10693 | arabinose ribose isomerase | 5-phosphoarabinose pyrophosphate <=> 2 H+ + PRPP | BiGG ARI
rxn10694 | Phosphatidylglycerol synthase (C16:0,C19:0) | Glycerol-3-phosphate + cdp diacylglycerol (C16:0, C19:0) <=> CMP + Phosphatidylglycerophosphate (hexadecanoyl, tuberculostearoyl, C16:0, C19:0) | BiGG PGSA160190
rxn10695 | arabinofuranosyl extension (M tb) | arabinofuranose-galactofuranosyl(30)-rhamanosyl-N-acetylglucosamyl-undecaprenyl diphosphate (M tb) + arabinan complex (Mtb) <=> H2O + arabinan-arabinofuranose-galactofuranosyl(30)-rhamanosyl-N-acetylglucosamyl-undecaprenyl diphosphate (M tb) | BiGG AFE
rxn10696 | Glycolipid 16-alpha-D-mannosyltransferase | acyl phosphatidylinositol mannoside tri-mannose (tuberculosis) + (E,E,E,E,E,E,E,Z,Z) decaprenyl mannose phosphate <=> acyl phosphatidylinositol mannoside tetra-mannose (tuberculosis) + (E,E,E,E,E,E,E,Z,Z) decaprenyl phosphate | BiGG G16MTM5
rxn10697 | trehalose dimycolate synthesis | H+ + TRHL + keto mycolate (1 cyclopropanated rings) + mycolate (2 cyclopropanated rings) <=> 2 H2O + trehalose dimycolate (alpha mycolate+ketomycolate) | not balanced as written (CI:1)
rxn10698 | mycobactin synthesis | ATP + 2 O2 + 2 L-Lysine + L-Threonine + SALC + (R)-3-Hydroxybutanoate + Octadecenoyl-CoA <=> 5 H2O + ADP + Phosphate + CoA + CO2 + 4 H+ + Mycobactin S | BiGG MCBTS; not balanced as written (CI:2)
rxn10699 | fatty-acyl-ACP hydrolase | H2O + phthiocerol precursor bound ACP <=> ACP + phthiocerol precursor | BiGG PREPHACPH; not balanced as written (CI:-2)
rxn10700 | phthiocerol synthesis | NADPH + S-Adenosyl-L-methionine + phthiodolone <=> NADP + S-Adenosyl-homocysteine + phthiocerol A | BiGG PHTHS
rxn10701 | Glycolipid 16-alpha-D-mannosyltransferase | GDP-mannose + phosphatidylinositol mannoside di-mannose (tuberculosis) <=> GDP + H+ + phosphatidylinositol mannoside tri-mannose (tuberculosis) | BiGG G16MTM7
rxn10702 | fatty acid synthase - hexa-methyl octacosanoic acid | 2 NADPH + 3 H+ + D-methylmalonyl-CoA + penta-methyl hexacosanoate <=> H2O + 2 NADP + CoA + CO2 + hexa-methyl octacosanoate | BiGG FASm2601
rxn10703 | methoxy fucose rhamnose rhamnose phenol phthiocerol dimycocerosate synthesis | 4 S-Adenosyl-L-methionine + fucose rhamnose rhamnose phenol phthiocerol dimycocerosate (Mtb) <=> 4 S-Adenosyl-homocysteine + 4 H+ + phenolic glycolipid (Mtb) | BiGG PGLS
rxn10704 | Phosphatidylglycerol synthase (C19:0) | Glycerol-3-phosphate + cdp diacylglycerol (C19:0, C19:0) <=> CMP + Phosphatidylglycerophosphate (dituberculostearoyl, C19:0) | BiGG PGSA190
rxn10705 | fatty acid synthase - methyl-behenic acid | 2 NADPH + 3 H+ + D-methylmalonyl-CoA + Arachidic acid <=> H2O + 2 NADP + CoA + CO2 + methyl behenic acid | BiGG FASm220
rxn10706 | fatty-acid--CoA ligase | ATP + CoA + Arachidic acid <=> PPi + AMP + arachidyl coenzyme A | BiGG FACOAL200
rxn10707 | rhamnosyltransferase (LPS O16 antigen biosynthesis) | Undecaprenyl diphospho N-acetyl-glucosamine + dTDP-rhamnose <=> H+ + dTDP + rhamanosyl-N-acetylglucosamyl-undecaprenyl diphosphate | dG'0 -4.0 +/- 0.7 kcal/mol (eQuilibrator); BiGG O16RHAT
rxn10708 | phenolic phthiocerol precursor synthesis | 10 NADPH + 14 H+ + 2 Malonyl-CoA + 2 D-methylmalonyl-CoA + phenol palmitic acid ACP <=> 5 H2O + 10 NADP + 4 CoA + 2 CO2 + phenolic phthiocerol precursor bound ACP | BiGG PREPTHS2
rxn10709 | fatty-acid--CoA ligase | ATP + CoA + H+ + phenol palmitic acid <=> PPi + AMP + phenol palmitic coenzyme A | BiGG FACOALPHDCA
rxn10710 | carboxymycobactin-synthesis | ATP + 2 NADP + 3.5 O2 + 2 L-Lysine + L-Serine + SALC + (R)-3-Hydroxybutanoate + Octanoyl-CoA <=> 5 H2O + 2 NADPH + ADP + Phosphate + CoA + CO2 + 2 H+ + carboxymycobactin T (R=8 carbon, final carbon is carboxyl group) | BiGG MCBTS3; also called carboxymycobactin synthesis; not balanced as written (MI:H:-2/O:-1|CI:-2)
rxn10711 | Glycolipid 16-alpha-D-mannosyltransferase | GDP-mannose + phosphatidylinositol mannoside penta-mannose (tuberculosis) <=> GDP + H+ + phosphatidylinositol mannoside hexa-mannose (tuberculosis) | BiGG G16MTM10
rxn10712 | fatty-acid-synthase---tri-methyl-lignoceric-acid | 2 NADPH + 3 H+ + D-methylmalonyl-CoA + di-methyl behenic acid <=> H2O + 2 NADP + CoA + CO2 + tri-methyl lignoceric acid | BiGG FASm2402; also called fatty acid synthase - tri-methyl-lignoceric acid; not balanced as written (MI:C:1/H:2)
rxn10713 | CDP-Diacylglycerol-pyrophostatase--C160--C190 | H2O + cdp diacylglycerol (C16:0, C19:0) <=> CMP + H+ + 1,2-sn-glycerol 3-phosphate | BiGG CDAPPA160190; also called CDP-Diacylglycerol pyrophostatase (C16:0, C19:0)
rxn10714 | phosphatidylglycerol phosphate phosphatase (C19:0) | H2O + Phosphatidylglycerophosphate (dituberculostearoyl, C19:0) <=> Phosphate + H+ + Phosphatidylglycerol (dimethylstearoyl, C19:0) | BiGG PGPP190
rxn10715 | fatty acid synthase - tri-methyl cerotic acid | 2 NADPH + 3 H+ + D-methylmalonyl-CoA + dimethyl lignoceric acid <=> H2O + 2 NADP + CoA + CO2 + tri-methyl hexacosanoate | BiGG FASm260
rxn10716 | PPDIM synthesis (Mycobacterium Tuberculosis) | 2 H+ + phenolphtiocerol + 2 tetra-methyl octacosanoate <=> 2 H2O + phenol phthiocerol dimycocerosate (Mtb) | BiGG PPDIMAS
rxn10717 | fatty-acid-synthase---penta-methyl-hexacosanoic-acid | 2 NADPH + 3 H+ + D-methylmalonyl-CoA + tri-methyl lignoceric acid <=> H2O + 2 NADP + CoA + CO2 + penta-methyl hexacosanoate | BiGG FASm2401; also called fatty acid synthase - penta-methyl hexacosanoic acid
rxn10718 | fatty-acyl-ACP synthase (phdca) | 16 NADPH + 16 H+ + 8 Malonyl-acyl-carrierprotein- + 4-hydroxybenzoyl ACP <=> 8 H2O + 16 NADP + 8 CO2 + 8 ACP + phenol palmitic acid ACP | BiGG FASPHDCA
rxn10719 | arabinan complex formation (M tb) | 12 D-Arabinose + 8 mannose capped hexa arabinofuranoside + 12 tetra-arabinofuranoside <=> 32 H2O + arabinan complex (Mtb) | BiGG ARABF
rxn10720 | phthiocerol precursor ACP transacylase | ACP + phthiocerol precursor bound coenzyme A <=> CoA + 2 H+ + phthiocerol precursor bound ACP | BiGG PREPTTA; not balanced as written (CI:2)
rxn10721 | rhamnose phenol phthiocerol dimycocerosate synthesis | dTDP-rhamnose + phenol phthiocerol dimycocerosate (Mtb) <=> H+ + dTDP + rhamnose phenol phthiocerol dimycocerosate (Mtb) | BiGG RPPDIMAS
rxn10722 | fatty acid synthase - di-methyl-behenic acid | 2 NADPH + 3 H+ + D-methylmalonyl-CoA + methyl arachidic acid <=> H2O + 2 NADP + CoA + CO2 + di-methyl behenic acid | BiGG FASm2202
rxn10723 | phthiocerol precursor synthesis | 10 NADPH + 14 H+ + 2 Malonyl-CoA + 2 D-methylmalonyl-CoA + eicosanoyl-ACP <=> 5 H2O + 10 NADP + 4 CoA + 2 CO2 + phthiocerol precursor bound ACP | BiGG PREPTHS
rxn10724 | tetra-mycolyl-hexaarabinose-synthesis | TRHL + trehalose dimycolate (alpha mycolate+methoxymycolate) <=> 2 H2O + tetramycolyl hexaarabinoside (tdm1+tdm4+tre) (Mtb) | BiGG TMHAS3; also called trehalose dimycolate synthesis; not balanced as written (MI:C:176/H:332/O:14)
rxn10725 | fatty acid synthase - di-methyl lignoceric acid | 2 NADPH + 3 H+ + D-methylmalonyl-CoA + methyl behenic acid <=> H2O + 2 NADP + CoA + CO2 + dimethyl lignoceric acid | BiGG FASm240
rxn10726 | tetra-mycolyl-hexaarabinose-synthesis | TRHL + trehalose dimycolate (alpha mycolate+methoxymycolate) + trehalose dimycolate (alpha mycolate+ketomycolate) <=> 2 H2O + tetramycolyl hexaarabinoside (tdm1+tdm3+tre) (Mtb) | BiGG TMHAS2; also called trehalose dimycolate synthesis; not balanced as written (MI:H:-4/O:-1)
rxn10727 | fucose rhamnose rhamnose phenol phthiocerol dimycocerosate synthesis | GDP-L-fucose + rhamnose rhamnose phenol phthiocerol dimycocerosate (Mtb) <=> GDP + H+ + fucose rhamnose rhamnose phenol phthiocerol dimycocerosate (Mtb) | BiGG FRRPPDIMAS
rxn10728 | fatty acid synthase - octa-methyl dotriacontanoic acid | 2 NADPH + 3 H+ + D-methylmalonyl-CoA + hepta-methyl triacontanoic acid (C30:0, plus 7 methyl branches) <=> H2O + 2 NADP + CoA + CO2 + octa-methyl dotriacontanoic acid (C32:0 with 7 methyl branches) | BiGG FASm3001
rxn10729 | CDP-Diacylglycerol-pyrophostatase--C190 | H2O + cdp diacylglycerol (C19:0, C19:0) <=> CMP + 2 H+ + 1,2-sn-glycerol 3-phosphate | BiGG CDAPPA190; also called CDP-Diacylglycerol pyrophostatase (C19:0); not balanced as written (MI:C:-3/H:-5|CI:1)
rxn10730 | mycobactin synthesis | ATP + 2 O2 + 2 L-Lysine + L-Serine + SALC + (R)-3-Hydroxybutanoate + Octadecenoyl-CoA <=> 5 H2O + ADP + Phosphate + CoA + CO2 + 2 H+ + mycobactin T | BiGG MCBTS2; not balanced as written (MI:C:4/H:8)
rxn10731 | fatty acid synthase - hepta-methyl dotriacontanoic acid | 2 NADPH + 3 H+ + D-methylmalonyl-CoA + hexa-methyl triacontanoic acid (C30:0, plus 6 methyl branches) <=> H2O + 2 NADP + CoA + CO2 + hepta-methyl dotriacontanoic acid (7 methyl branches) | BiGG FASm320
rxn10732 | mannosyl acyl transferase | Palmitoyl-CoA + phosphatidylinositol mannoside di-mannose (tuberculosis) <=> CoA + acyl phosphatidylinositol mannoside di-mannose (tuberculosis) | BiGG MANAT2
rxn10733 | fatty acid synthase - hexa-methyl triacontanoic acid | 2 NADPH + 3 H+ + D-methylmalonyl-CoA + penta-methyl octacosanoate <=> H2O + 2 NADP + CoA + CO2 + hexa-methyl triacontanoic acid (C30:0, plus 6 methyl branches) | BiGG FASm300
rxn10734 | Glycolipid 1,6-alpha-D-mannosyltransferase | GDP-mannose + phosphatidyl 1D myo inositol (C16:0, C19:0) <=> GDP + H+ + phosphatidylinositol mannoside (tuberculosis) | BiGG G16MTM1
rxn10735 | fatty acid synthase - dimethyl arachic acid | 2 NADPH + 3 H+ + D-methylmalonyl-CoA + methyl octadecanoate <=> H2O + 2 NADP + CoA + CO2 + di-methyl arachic acid | BiGG FASm1801
rxn10736 | penta-acyl-trehalose-synthesis | TRHL + ocdca + 4 tri-methyl lignoceric acid <=> 5 H2O + penta-acyl trehalose | BiGG PATS; also called penta-acyl trehalose synthesis; not balanced as written (MI:C:-4/H:-3|CI:5)
rxn10737 | CDP-diacylglycerol-inositon-3-phosphatidyltransferase | L-Inositol + CDP-1,2-dihexadecanoylglycerol <=> CMP + H+ + 1-Phosphatidyl-myo-inositol | BiGG CDPPT160; also called CDP diacylglycerol inositon 3-phosphatidyltransferase; not balanced as written (MI:C:-30/H:-62/R:2)
rxn10738 | fatty acid synthase - tetra-methyl octacosanoic acid | 2 NADPH + 3 H+ + D-methylmalonyl-CoA + tri-methyl hexacosanoate <=> H2O + 2 NADP + CoA + CO2 + tetra-methyl octacosanoate | BiGG FASm280
rxn10739 | fatty-acid-synthase---tetra-methyl-hexacosanoic-acid | 2 NADPH + 3 H+ + D-methylmalonyl-CoA + tri-methyl lignoceric acid <=> H2O + 2 NADP + CoA + CO2 + tetra-methyl hexacosanoate | BiGG FASm2602; also called fatty acid synthase - tetra-methyl hexacosanoic acid; not balanced as written (MI:C:-1/H:-2)
rxn10740 | phosphoribose transferase (undecaprenyl phosphate) | 5-phosphoarabinose pyrophosphate + (E,E,E,E,E,E,E,Z,Z) decaprenyl phosphate <=> PPi + H+ + decaprenylphosphoryl-beta-D-5-phosphoarabinofuranose | BiGG DCPT2
rxn10741 | trehalose dimycolate synthesis | 2 H+ + TRHL + methoxy mycolate (1 cyclopropanated ring) + mycolate (2 cyclopropanated rings) <=> 2 H2O + trehalose dimycolate (alpha mycolate+methoxymycolate)
rxn10742 | tetra-acyl trehalose sulfate (sulfolipid-1) synthesis | 4 H+ + Palmitate + hepta-methyl triacontanoic acid (C30:0, plus 7 methyl branches) + 2 octa-methyl tetracontatricosanoic acid (C34:0, 8 methyl-branched carbons) + trehalose 2 sulfate <=> 4 H2O + sulfonated tetra-acyl trehalose | BiGG TATSO
rxn10743 | Glycolipid 16-alpha-D-mannosyltransferase | GDP-mannose + phosphatidylinositol mannoside (tuberculosis) <=> GDP + H+ + phosphatidylinositol mannoside di-mannose (tuberculosis) | BiGG G16MTM6
rxn10744 | phenolphthiodolone synthesis | H+ + phenolic phthiocerol precursor <=> CO2 + phenolic phthiodiolone | BiGG PHTHDLS2
rxn10745 | Glycolipid 16-alpha-D-mannosyltransferase | GDP-mannose + phosphatidylinositol mannoside tri-mannose (tuberculosis) <=> GDP + H+ + phosphatidylinositol mannoside tetra-mannose (tuberculosis) | BiGG G16MTM8
rxn10746 | fatty acid synthase - hepta-methyl triacontanoic acid | 2 NADPH + 3 H+ + D-methylmalonyl-CoA + hexa-methyl octacosanoate <=> H2O + 2 NADP + CoA + CO2 + hepta-methyl triacontanoic acid (C30:0, plus 7 methyl branches) | BiGG FASm2801
rxn10747 | Fatty acid hydroxylase | NADPH + O2 + H+ + octa-methyl tetracontatricosanoic acid (C34:0, 8 methyl-branched carbons) <=> H2O + NADP + 10 hydroxy octa-methyl tetracontatricosanoic acid (C34:0, 8 methyl-branched carbons, 1 hydroxylated carbon) | BiGG FAH4
rxn10748 | trehalose dimycolate synthesis | 2 H+ + TRHL + methoxy mycolate (2 cyclopropanated rings) + mycolate (2 cyclopropanated rings) <=> H2O + trehalose dimycolate (alpha mycolate+methoxymycolate)
rxn10749 | tetra-mycolyl-hexaarabinose-synthesis | TRHL + trehalose dimycolate (alpha mycolate+methoxymycolate) <=> 2 H2O + tetramycolyl hexaarabinoside (tdm2+tdm4+tre) (Mtb) | BiGG TMHAS5; also called trehalose dimycolate synthesis; not balanced as written (MI:C:176/H:334/O:15)
rxn10750 | fatty acid synthase - octa-methyl tetracontatricosanoic acid | 2 NADPH + 3 H+ + D-methylmalonyl-CoA + hepta-methyl dotriacontanoic acid (7 methyl branches) <=> H2O + 2 NADP + CoA + CO2 + octa-methyl tetracontatricosanoic acid (C34:0, 8 methyl-branched carbons) | BiGG FASm340
rxn10751 | gdp mannosyl phosphate transferase | GDP-mannose + (E,E,E,E,E,E,E,Z,Z) decaprenyl phosphate <=> GDP + H+ + (E,E,E,E,E,E,E,Z,Z) decaprenyl mannose phosphate | BiGG GMT1
rxn10752 | acyl-[acyl-carrier-protein] synthetase | ATP + 4-Hydroxybenzoate + ACP <=> PPi + AMP + H+ + 4-hydroxybenzoyl ACP | BiGG AACPS11; not balanced as written (CI:2)
rxn10753 | gamma-glutamylcyclotransferase | 5-L-Glutamyl-L-alanine => L-Alanine + 5-Oxoproline | BiGG GGLUCT2
rxn10754 | fatty acid synthase - tri-methyl behenic acid | 2 NADPH + 3 H+ + D-methylmalonyl-CoA + di-methyl arachic acid <=> H2O + 2 NADP + CoA + CO2 + tri-methyl behenic acid | BiGG FASm2001
rxn10755 | fatty acid synthase - penta-methyl octacosanoic acid | 2 NADPH + 3 H+ + D-methylmalonyl-CoA + tetra-methyl hexacosanoate <=> H2O + 2 NADP + CoA + CO2 + penta-methyl octacosanoate | BiGG FASm2802
rxn10756 | PDIM A synthesis (Mycobacterium Tuberculosis) | 2 H+ + phthiocerol A + 2 tetra-methyl octacosanoate <=> 2 H2O + phthiocerol dimycocerosate A (Mtb) | BiGG PDIMAS
rxn10757 | Glycolipid 16-alpha-D-mannosyltransferase | GDP-mannose + acyl phosphatidylinositol mannoside (tuberculosis) <=> GDP + H+ + acyl phosphatidylinositol mannoside di-mannose (tuberculosis) | BiGG G16MTM2
rxn10758 | trehalose dimycolate synthesis | 2 H+ + TRHL + keto mycolate (2 cyclopropanated rings) + mycolate (2 cyclopropanated rings) <=> 2 H2O + trehalose dimycolate (alpha mycolate+methoxymycolate) | not balanced as written (MI:C:-2/H:-2/O:1)
rxn10759 | transacylase | ACP + arachidyl coenzyme A <=> CoA + H+ + eicosanoyl-ACP | BiGG ARACHTA; not balanced as written (CI:2)
rxn10760 | rhamnose rhamnose phenol phthiocerol dimycocerosate synthesis | dTDP-rhamnose + rhamnose phenol phthiocerol dimycocerosate (Mtb) <=> H+ + dTDP + rhamnose rhamnose phenol phthiocerol dimycocerosate (Mtb) | BiGG RRPPDIMAS
rxn10761 | UDP-MurNAc Hydroxylase | NADPH + O2 + H+ + UDP-MurNAc <=> H2O + NADP + UDP-N-glycolylmuramate | BiGG UAMRH
rxn10762 | phthiodolone synthesis | H+ + phthiocerol precursor <=> CO2 + phthiodolone | BiGG PHTHDLS
rxn10763 | mannosyl acyl transferase | Palmitoyl-CoA + acyl phosphatidylinositol mannoside di-mannose (tuberculosis) <=> CoA + di-acyl phosphatidylinositol mannoside di-mannose (tuberculosis) | BiGG MANAT3
rxn10764 | mannosyl acyl transferase | Palmitoyl-CoA + phosphatidylinositol mannoside (tuberculosis) <=> CoA + acyl phosphatidylinositol mannoside (tuberculosis) | BiGG MANAT1
rxn10765 | tetra-mycolyl-hexaarabinose-synthesis | TRHL + trehalose dimycolate (alpha mycolate+methoxymycolate) <=> 2 H2O + tetramycolyl hexaarabinoside (tdm1+tdm2+tre) (Mtb) | BiGG TMHAS1; also called trehalose dimycolate synthesis; not balanced as written (MI:C:174/H:330/O:15)
rxn10766 | fatty-acid-synthase---tri-methyl-lignoceric-acid | 2 NADPH + 3 H+ + D-methylmalonyl-CoA + tri-methyl behenic acid <=> H2O + 2 NADP + CoA + CO2 + tri-methyl lignoceric acid | BiGG FASm2201; also called fatty acid synthase - tri-methyl lignoceric acid
rxn10767 | Ech hydrogenase (no electron transport) | H2 + 2 ferredoxin (oxidized) 2[4Fe-4S] <=> 2 H+ + 2 ferredoxin (reduced) 2[4Fe-4S] | BiGG ECHH_0
rxn10771 | selenocysteine lyase | Dithiothreitol + Selenocysteine <=> L-Alanine + H+ + Oxidized dithiothreitol + Selenide | BiGG SELCYSLY